Liver lobule and metabolic liver zonation
Hepatic Zonation in MASLD: Old Question, New Challenge in the Era of Spatial Omics. Erika Paolini, et al. Int J Mol Sci. 2025 Nov;26(21). PMC12609896, F1

Schematic representation of the liver lobule and metabolic liver zonation. The liver is divided into different lobes (right, left, caudate and quadrate lobes), organized in honeycomb-like structures arranged in heterogeneous size and axial orientation, named lobules. The lobules depict the smallest anatomical units with a hexagonal shape with a central vein (CV) in the center and portal triads composed of a portal vein (PV), a hepatic artery (HP) and a bile duct (BD), at the periphery. Within lobules, the hepatocytes (HEPs) are interconnected as cords that radiate out from CV towards PV, thus resulting in two intertwined radial networks: the sinusoids for blood flow (red arrow) and the bile canaliculi for bile secretion (green arrow). The region surrounding the portal triads is called periportal (PP, zone 1), the one adjacent to the CV is known as pericentral (PC, zone 3), and the area in between is referred to as midlobular (zone 2) (upper panel). Hepatic parenchymal cells, namely hepatocytes, radiate out from CV towards PV. The sinusoids are surrounded by sinusoidal endothelial cells and are populated by the hepatic macrophages known as Kupffers. Moreover, the space between the endothelial cells and HEPs provides a niche for hepatic stellate cells (HSCs). Hepatocytes manage the availability of nutrients and hormones, generating a flow of bile, blood and oxygen across the PP and PC areas. In turn, this gradient contributes to specialized HEPs in distinct metabolic pathways, resulting in a phenomenon defined as zonation. Gluconeogenesis, cholesterol synthesis, fatty acid and amino acid metabolism, oxidative phosphorylation, urea formation and drug metabolism are preferentially located in the PP zone, which receives blood richer in oxygen and nutrients, while glycolysis, bile acid synthesis, xenobiotic metabolism, glutamine synthesis, glucose uptake, lipogenesis and ketogenesis are mainly distributed in the PC zone. Metabolic hepatic zonation may be affected by several pathways: Wnt/β-catenin-HIF-Rspo signaling is mainly located in the PC zone, whereas APC, its negative regulator, is in the PP one; Hedgehog (Hh) pathway is higher in the PP region together with Ras-dependent signaling; HIPPO pathway is mainly activated in PP following oxygen gradient whereas YAP is located in PC (lower panel)
